# WAR1 regulon

Organism: Candida albicans SC5314
Source: YEASTRACT+
Targets: 24 genes: 0 with DNA binding evidence, 24 with expression evidence, 0 with both
Sign: positive means that the factor raises the gene's expression

Microarray analysis - WT vs TF Deletion (indirect evidence; PMID 22359502). Strain DAY185. Condition: Grown from overnight YPD cultures and inoculated into 50 ml Spider medium at OD 0.2 for 8 hours at 37°C with 220-rpm agitation. Transcription factor gene deletion. Genes positively regulated (11):
ARO8, ASH1, CHT2, CSA1, ERG6, GPI8, HGT12, HTA2, PGA38, PGA7, PMT4

Microarray analysis - WT vs TF Deletion (indirect evidence; PMID 22359502). Strain DAY185. Condition: Grown from overnight YPD cultures and inoculated into 50 ml Spider medium at OD 0.2 for 8 hours at 37°C with 220-rpm agitation. Transcription factor gene deletion. Genes negatively regulated (5):
C1_11270W_A, CPH2, PLB3, RNR22, SAP6

Microarray analysis - wt vs TF mutant (indirect evidence; PMID 22359502). Strain SC5314. Condition: Spider medium. Genes positively regulated (3):
C4_01340W_A, CSA2, PGA5

Microarray analysis - wt vs TF mutant (indirect evidence; PMID 22359502). Strain SC5314. Condition: Spider medium. Genes negatively regulated (4):
CRH12, PGA19, SAP4, SAP5

GFP - wt vs TF mutant (indirect evidence; PMID 28953977). Strain SC5314. Condition: Control, YPD, 30.C. Genes positively regulated (1):
FLU1

Systematic name: C1_03740W_A
Product: War1p
